Organism: Homo sapiens

Regulation collected from pathway and interaction resources:
1. PKM (Pyruvate kinase PKM) activates [this complex] [SIGNOR; PMID 21620138]
2. VHL (von Hippel-Lindau disease tumor suppressor) inhibits [this complex] [SIGNOR; PMID 10944113]

Intercellular roles and location: intracellular

Target: ARNT+HIF1A
Identifier: complex of P27540_Q16665